OR2J3 (Homo sapiens): relations recorded in Comparative Toxicogenomics Database

OR2J3 is affected by benzo[a]pyrene [PMID 27901495]; paracetamol [PMID 22230336].